Organism: Staphylococcus saprophyticus subsp. saprophyticus ATCC 15305
Source: RegPrecise 3
Regulator type: RNA regulatory element
Size: 3 genes in 1 operons
Method: comparative genomics reconstruction; positions are relative to the first gene's start codon

Regulated operons:
- infC-rpmI-rplT. Element: GAACCAAGTAGAAGC... at -152 (score 86.2). Genes: infC (SSP1084): Translation initiation factor 3; rpmI (SSP1085): LSU ribosomal protein L35p; rplT (SSP1086): LSU ribosomal protein L20p.

Regulon: L20_leader regulon
Biological process: Ribosome biogenesis
Regulator family: RF00558
Regulog: L20_leader - Staphylococcaceae
